Curated chemical-gene interactions, Comparative Toxicogenomics Database
Organism: Drosophila melanogaster

Interactions in context:
- the compound results in decreased activity of [PARA protein binds to TIPE protein] (PMID 9236205)

Effects on cell and tissue processes:
- the compound inhibits the reaction [Ziram results in increased positive regulation of excitatory postsynaptic potential], in Abdomen, Muscles, Neuromuscular Junction (PMID 32553709)

Compound: Tetrodotoxin (MeSH D013779)
